Reaction: diphosphate (MNXM11) + H(+) (MNXM1) + AMP (MNXM728294) + a [glycine-cleavage complex H protein] N6-[(R)-lipoyl]-L-lysine (MNXM7712) = (R)-lipoate (MNXM1371179) + ATP (MNXM3) + [glycine cleavage system lipoyl-carrier protein]-L-lysine (MNXM97327)
Mass and charge balanced.
Compounds:
- diphosphate (MNXM11; chebi:33019), HO7P2, charge -3, SMILES [H]OP(=O)([O-])OP(=O)([O-])[O-]
- H(+) (MNXM1; mnx:PROTON), H, charge 1, SMILES [H+]
- AMP (MNXM728294; chebi:456215), C10H12N5O7P, charge -2, SMILES NC1=NC=NC2=C1N=CN2[C@@H]1O[C@H](COP(=O)([O-])[O-])[C@@H](O)[C@H]1O
- a [glycine-cleavage complex H protein] N6-[(R)-lipoyl]-L-lysine (MNXM7712; metacycM:PROTEIN-LIPOYLLYSINE), C14H24N2O2S2*2, charge 0, SMILES [*]N[C@@H](CCCCNC(=O)CCCC[C@H]1CCSS1)C([*])=O
- (R)-lipoate (MNXM1371179; chebi:83088), C8H13O2S2, charge -1, SMILES O=C([O-])CCCC[C@@H]1CCSS1
- ATP (MNXM3; chebi:30616), C10H12N5O13P3, charge -4, SMILES NC1=NC=NC2=C1N=CN2[C@@H]1O[C@H](COP(=O)([O-])OP(=O)([O-])OP(=O)([O-])[O-])[C@@H](O)[C@H]1O
- [glycine cleavage system lipoyl-carrier protein]-L-lysine (MNXM97327; metacycM:Gcv-H), C6H13N2O*2, charge 1, SMILES [*]N[C@@H](CCCC[NH3+])C([*])=O

The same reaction in each source database:
- MetaCyc: [glycine cleavage system lipoyl-carrier protein]-L-lysine + ATP + (R)-lipoate => AMP + diphosphate + a [glycine-cleavage complex H protein] N6-[(R)-lipoyl]-L-lysine + H+
- ModelSEED: ATP + (R)-Lipoic acid + Gcv-H = PPi + AMP + 2 H+ + PROTEIN-LIPOYLLYSINE

Names: lipoate--GcvH protein ligase; lipoate--protein ligase
EC numbers: 6.3.1.20 (lipoate--protein ligase)
Source identifiers: MetaCyc RXN0-1141, ModelSEED rxn46869
MetaNetX MNXR123107
